Diethylhexyl Phthalate
Daphnia magna, Comparative Toxicogenomics Database, MeSH D004051

Diethylhexyl Phthalate results in decreased expression of mRNA:
- HSC70, NPC1B (PMID 30453266)

Diethylhexyl Phthalate results in increased expression of mRNA:
- CAT (PMID 30453266)

Effects on cell and tissue processes:
- Diethylhexyl Phthalate results in increased negative regulation of fatty acid metabolic process, in Zygote, Embryo, Nonmammalian (PMID 30453266)
- Diethylhexyl Phthalate results in increased positive regulation of lipid biosynthetic process, in Body Regions (PMID 30453266)
